Organism: Yersinia pseudotuberculosis serotype O:1b (strain IP 31758)

Member: Bifunctional protein GlmU, gene glmU (YpsIP31758_4174), UniProt A7FPD8, EC 2.7.7.23, 2.3.1.157
  alpha-D-glucosamine 1-phosphate + acetyl-CoA = N-acetyl-alpha-D-glucosamine 1-phosphate + CoA + H(+) [RHEA:13725]
  N-acetyl-alpha-D-glucosamine 1-phosphate + UTP + H(+) = UDP-N-acetyl-alpha-D-glucosamine + diphosphate [RHEA:13509]
  Cofactors: Mg(2+)
  Location: Cytoplasm
  Evidence for the pathway: by sequence model

Pathway: LPS lipid A biosynthesis (bacterial outer membrane biogenesis) in Yersinia pseudotuberculosis serotype O:1b (strain IP 31758).
